Ortholog: 5,5'-dehydrodivanillate O-demethylase ferredoxin subunit
KEGG ortholog K24244
Symbol: ligXc

Reactions catalysed
5,5'-Dehydrodivanillate + Oxygen + NADPH + H+ <=> 2,2',3-Trihydroxy-3'-methoxy-5,5'-dicarboxybiphenyl + NADP+ + H2O + Formaldehyde (R09275)

Pathways
Aminobenzoate degradation (map00627)
Microbial metabolism in diverse environments (map01120)

Cross-references
COG: COG0633

References
Yoshikata T et al. Three-Component O-Demethylase System Essential for Catabolism of a Lignin-Derived Biphenyl Compound in Sphingobium sp. Strain SYK-6. Appl Environ Microbiol 80:7142-53 (2014) PMID:25217011
